# Familial dilated cardiomyopathy
Organism: Homo sapiens
Source: DisGeNet, disease

Members (43):
1. ABCC9, ACTC1, ACTN2, ANKRD1, BAG3, CRYAB, CSRP3, DES, DMD, DOLK, DSG2, FHL2, FKTN, GATAD1, LAMA4, LDB3, MYBPC3, MYH6, MYH7, MYPN, NEBL, NEXN, PLN, PRDM16, PSEN1, PSEN2, RAF1, RBM20, SCN5A, SDHA, SGCD, TAF1A, TAFAZZIN, TCAP, TMPO, TNNC1, TNNI3, TNNT2, TPM1, TTN, TXNRD2, VCL, WWTR1